MNXR101127: LPASE 20 4

Reaction: (5Z,8Z,11Z,14Z)-eicosatetraenoate (MNXM1107770) + sn-glycerol 3-phosphocholine (MNXM1369256) = Lpchol hs 20 4 (MNXM148330) + H2O (WATER)
Not balanced or not checked.
Compounds:
- (5Z,8Z,11Z,14Z)-eicosatetraenoate (MNXM1107770; chebi:32395), C20H31O2, charge -1, SMILES CCCCC/C=C\C/C=C\C/C=C\C/C=C\CCCC(=O)[O-]
- sn-glycerol 3-phosphocholine (MNXM1369256; chebi:16870), C8H20NO6P, charge 0, SMILES C[N+](C)(C)CCOP(=O)([O-])OC[C@H](O)CO
- Lpchol hs 20 4 (MNXM148330; biggM:lpchol_hs_20_4)
- H2O (WATER; mnx:WATER), H2O, charge 0, SMILES [H]O[H]

The same reaction in each source database:
- BiGG LPASE_20_4 (LPASE 20 4): Sn-Glycero-3-phosphocholine + H+ + Arachidonic acid = H2O H2O + Lpchol hs 20 4[c]
